SynGO synapse annotation of Rpl38
GO-CAM causal activity model. Organism: Mus musculus.
Rationale: Suppl. Table S1 row 3396. Experimental description: "In-depth protein profiling of the postsynaptic density from mouse hippocampus using data-independent acquisition proteomics."

Annotated activities:
1. activity of Rpl38 [PMID 25211037]
   occurs in: synapse (part of hippocampal formation) [PMID 25211037]

Gene products: Rpl38